Relations of Homo sapiens FKBP4 in HumanCyc, through Pathway Commons
The pairs below are inferred automatically from reactions and complexes. Any citations are for those, not for the pair itself.

FKBP4 controls consumption of peptidylproline (omega=180).
FKBP4 controls production of peptidylproline (omega=0).